Text mining of the figure suggests these Homo sapiens genes: BRAF, PARP14, LDHA, HIF1A, MYC

Caption: The control of aerobic glycolysis by ERK and JNK signaling pathways in proliferating cells. Glycolysis (red-dotted shape) starts when glucose enters the cells through GLUTs and is converted into glucose-6-phosphate by the first glycolytic enzyme hexokinase (HK). The final product of glycolysis is pyruvate. Its production is tightly regulated by the glycolytic enzyme PKM2, whose activation, conformational state, and cellular localization is tightly regulated by posttranslational modifications, which includes phosphorylation, cysteine oxidation, and acetylation. Pyruvate could be further oxidized in the mitochondrion through its conversion to acetyl-CoA for subsequent oxidation in the tricarboxylic acid (TCA) cycle. The shunting of pyruvate into the mitochondrion is regulated by the activity of pyruvate dehydrogenase (PDH), which in turn is negatively regulated by pyruvate dehydrogenase kinases (PDKs) under hypoxia. In proliferating cells, a largest amount of pyruvate is converted to lactate contributing to the Warburg effect. The formation of lactate, catalyzed by lactate dehydrogenase (LDH), is necessary for the rapid regeneration of NAD+ from NADH, which is then reused to maintain active the glycolytic flux. Aerobic glycolysis of cells in multicellular organisms is regulated by both extracellular and intracellular signaling pathways. Engagement of growth factors to their receptors signals activation of PI3K/AKT pathway and the phosphorylation cascade of RAS/BRAF/MEK/ERK (green-dotted shape). The BRAF/MEK/ERK signaling cascade can be also activated by oncogenic mutations and culminates with activation and translocation of ERK to the nucleus, which regulates the expression and activity of transcription factors that directly control the expression of glycolytic enzymes in cancer cells. This network of transcription factors, including hypoxia-inducible factor-1α (HIF-1α) and c-Myc, drives the Warburg effect downstream of oncogenic BRAF(V600E) mutation in melanomas. Binding and activation of MEK by BRAF is further enhanced after accumulation in the cytoplasm of acetoacetate, a byproduct of ketogenesis—a biochemical process by which cells produce ketone bodies by the breakdown of fatty acids and ketogenic amino acids such as glutamine (gray-dotted shape). RAS-mediated oncogenesis and cellular stress also contribute to the activation of JNK cascade (blue-dotted shape). Once activated, upstream MAP3K kinases (e.g., TAK1 and MLK3) phosphorylate and activate MKK4 and MKK7, which in turn phosphorylate and stimulate the activity of distinct JNK isoforms. Upon activation, each JNK protein delivers different cellular activities. While JNK1 negatively regulates aerobic glycolysis via direct phosphorylation of PKM2 and PDH, JNK2 positively controls aerobic glycolysis via upregulation of PARP14, a direct inhibitor of JNK1-mediated phosphorylation of PKM2 in cancer cells. Notably, JNK1 activation depends also on the formation and accumulation of mitochondrial and cellular ROS
Paper: The ERK and JNK pathways in the regulation of metabolic reprogramming. Salvatore Papa, et al. Oncogene. 2019;38(13):2223-2240. PMC6398583, F3
Pathway figure: Control of aerobic glycolysis by ERK and JNK signaling pathways in proliferating cells
